MNXR147393: (5-L-glutamyl)-peptide:taurine 5-glutamyltransferase

Reaction: taurine + (5-L-Glutamyl)-peptide = glutaurine + Peptide
Mass and charge balanced.
Compounds:
- taurine (MNXM282; chebi:507393), C2H7NO3S, charge 0, SMILES [NH3+]CCS(=O)(=O)[O-]
- (5-L-Glutamyl)-peptide (MNXM741391; keggC:C03193), C9H13N3O6*2, charge 0, SMILES [*][C@H](NC(=O)[C@H]([*])NC(=O)CC[C@H](N)C(=O)O)C(=O)O
- glutaurine (MNXM38125; chebi:27694), C7H14N2O6S, charge 0, SMILES N[C@@H](CCC(=O)NCCS(=O)(=O)O)C(=O)O
- Peptide (MNXM729064; keggC:C00012), C4H6N2O3*2, charge 0, SMILES [*]C(N)C(=O)NC([*])C(=O)O
EC numbers: 2.3.2.2 (gamma-glutamyltransferase)

The same reaction in each source database:
- KEGG R01687 ((5-L-glutamyl)-peptide:taurine 5-glutamyltransferase): (5-L-Glutamyl)-peptide + Taurine <=> Peptide + 5-L-Glutamyl-taurine
